Pathway figure: IL-17 Pathway Members as Potential Biomarkers of Effective Systemic Treatment and Cardiovascular Disease in Patients with Moderate-to-Severe Psoriasis
Paper: IL-17 Pathway Members as Potential Biomarkers of Effective Systemic Treatment and Cardiovascular Disease in Patients with Moderate-to-Severe Psoriasis. Xing Wang, et al. Int J Mol Sci. 2022 Jan;23(1):555. PMC8745093, F2

Caption: Differentially expressed proteins (DEPs) between various types of systemic treatment of psoriasis and no treatment. Normalized protein expressions of Olink CVDII, CVDIII and Inflammation panels were compared separately between various types of effective antipsoriatic treatment (PASI < 3.0) and no treatment (PASI > 10.0, n = 23), and visualized by Volcano plots. (a) Methotrexate (n = 11); (b) Ustekinumab (IL-12/23 antibody, n = 5); (c) Secukinumab (IL-17 antibody, n = 6); (d) Adalimumab (TNF antibody, n = 8). LogFC are in Log2 scale, and adjusted p-values < 0.05 are colored and labeled in blue. (e) Venn diagram of DEPs resulting from various types of treatment show shared PI3 and IL-17C protein changes. (f) Gene set enrichment for all 11 DEPs from each of the treatment types identified enrichment of the IL-17 signaling pathway.
